Text mining of the figure suggests these Homo sapiens genes: CDC42, GPD1

Caption: A model of the yeast response to osmotic and calcium stress. The model contains (left to right) the calcineurin pathway, PKA signaling pathway, the HOG MAPK pathway, including its Sln1–Ssk1 and Sho1–Ste11 upstream branches, and the mating/pseudohyphal growth pathways. The network, constructed based on literature reports, contains environmental conditions (dark gray), signaling components (light gray ovals), transcription factors (double ovals) and their transcriptional targets (white ovals). Targets sharing the same regulatory logics (i.e., in the same module) are indicated by black diamonds. Arrows are well-established relations (solid lines) or relations predicted by the refinement procedure (dashed lines). The logic by which each component is governed by its regulators is described in Supplement A. The dual role of the MAPKKK Ste11 in the HOG and mating pathways is formalized by refining two different model variables called Ste11 and Ste11M, respectively.
Paper: Refinement and expansion of signaling pathways: The osmotic response network in yeast. Irit Gat-Viks, et al. Genome Res. 2007 Mar;17(3):358-367. PMC1800927, F3
Pathway figure: The yeast response to osmotic and calcium stress
